ZEB1 (Homo sapiens): relations recorded in Comparative Toxicogenomics Database
Pathway Commons computed the links between genes from records about chemicals. Many just mean that two genes share a chemical or a treatment in the cited papers.

ZEB1 controls expression of MMP2 [PMID 31212022].
ZEB1 has its expression controlled by ATM [PMID 31212022]; DICER1 [PMID 25351418]; EZH2 [PMID 26934322]; FGD5-AS1 [PMID 34520751]; LRP6 [PMID 29216394]; MIR200C [PMID 29113749]; MIR455 [PMID 29216394]; MIR655 [PMID 31212022]; NOG [PMID 27188386]; NOTCH1 [PMID 34048126]; TGFB1 [PMID 29113749, 30165855, 35366062].
ZEB1 has its state changed by AQP7 [PMID 11972053, 32406909]; AQP9 [PMID 11972053, 19341753, 32406909]; AS3MT [PMID 28537708, 32406909]; CCND3; CDK6; CTSL [PMID 23968587, 32406909]; GSTO1 [PMID 16930657, 32406909]; PNP [PMID 12928150, 19248796, 32406909]; SLCO1B1 [PMID 16479312, 32406909].
ZEB1 is affected by 1-nitropyrene [PMID 19041380]; 17beta-estradiol [PMID 12154049, 30165855, 31614463, 36581016]; 3-Nitrobenzanthrone [PMID 34036453]; 5-aza-2'-deoxycytidine [PMID 29320940]; 6-propyl-2-thiouracil [PMID 36942326]; Arsenic [PMID 25304211, 32645460]; Arsenic Trioxide [PMID 30093655]; Butylbenzyl phthalate [PMID 31212022]; FR900359 [PMID 37730182]; N(alpha)-methyl-L-tryptophan [PMID 31054353]; N-methyl-N-nitrosourea [PMID 27221058]; Nicotine [PMID 16949557]; Resveratrol [PMID 12154049, 21304978, 22692956, 26934322]; Selenium [PMID 19244175]; Silver [PMID 26014281, 26551752]; Vitamin E [PMID 19244175]; Zinc deficiency [PMID 16979875]; acrolein [PMID 32699268, 32845096]; afimoxifene [PMID 12154049]; all-trans-retinoic acid [PMID 20530235, 21934132, 30093655]; alpha-pinene [PMID 32699268]; aristolochic acid A [PMID 33212167]; arsenite(3-) [PMID 32406909]; belinostat [PMID 27188386]; benzo[a]pyrene [PMID 15034205, 27221058, 27901495, 30659931].
ZEB1 is affected by benzo[a]pyrene diol epoxide I [PMID 19150397]; cadmium atom [PMID 29741670]; cadmium dichloride [PMID 30998937, 34905088]; caffeine [PMID 35688186]; cholesterol [PMID 33393692]; chromium(6+) [PMID 23518002]; cobalt dichloride [PMID 19376846]; copper(II) sulfate [PMID 19549813]; cordycepin [PMID 35186504, 35774120]; coumarin [PMID 32578917]; cyclosporin A [PMID 20106945, 25562108]; dexamethasone [PMID 25047013]; diclofenac [PMID 19628293]; dicrotophos [PMID 28302478]; dimethyl sulfoxide [PMID 35366062]; dioxygen [PMID 25351418]; dorsomorphin [PMID 27188386]; doxorubicin [PMID 29803840, 35186504]; embelin [PMID 24694877]; entinostat [PMID 26272509, 27188386]; estrogen [PMID 18622689]; formaldehyde [PMID 20655997, 23649840]; galaxolide [PMID 34687775]; indometacin [PMID 16184411, 16984733]; leflunomide [PMID 28988120].
ZEB1 is affected by menadione [PMID 31238027]; methylmercury chloride [PMID 28001369]; monocrotaline [PMID 36942326]; nickel sulfate [PMID 18651567, 22714537]; oxaliplatin [PMID 17762391]; oxybenzone [PMID 36581016]; ozone [PMID 32699268, 32845096]; palbociclib [PMID 22094256]; panobinostat [PMID 26272509, 27188386]; paracetamol [PMID 21420995]; perfluorooctane-1-sulfonic acid [PMID 27153767]; phenylmercury acetate [PMID 27188386]; phorbol 13-acetate 12-myristate [PMID 16979875]; potassium chromate [PMID 22714537]; progesterone [PMID 18622689, 20864642]; raloxifene hydrochloride [PMID 16497877]; sarin [PMID 19522546]; silicon dioxide [PMID 29113749, 35271943]; sodium arsenite [PMID 12760830, 21292642, 22714537, 28589171, 29216394, 30167605 and 1 more]; sulforaphane [PMID 26833863]; testosterone enanthate [PMID 17440010]; thalidomide [PMID 34520751]; thymoquinone [PMID 35774120]; titanium dioxide [PMID 34973136]; trichostatin A [PMID 24935251, 26272509, 27188386].
ZEB1 is affected by triclosan [PMID 30510588]; valproic acid [PMID 19628293, 23179753, 24383497, 24935251, 25192806, 25979313 and 3 more]; volatile organic compound [PMID 32699268]; warfarin [PMID 26206560].
ZEB1 is in a complex with G3BP1.